A mathematical model

Component environment
  values: celltype = 0, failtype = 0
Component distribution_params
  values: nonfail_llimit_factor = 0.7, nonfail_ulimit_factor = 1.3, fail_downreg_llimit_factor = 0.4, fail_downreg_ulimit_factor = 1, fail_upreg_llimit_factor = 1, fail_upreg_ulimit_factor = 1.6
  llimit_factor_faildep = {fail_downreg_llimit_factor if failtype = -1; fail_upreg_llimit_factor if failtype = 1; otherwise nonfail_llimit_factor}
  ulimit_factor_faildep = {fail_downreg_ulimit_factor if failtype = -1; fail_upreg_ulimit_factor if failtype = 1; otherwise nonfail_ulimit_factor}
Component random_variation
  uncertainty-1#uncertainParameterWithDistribution(GKr_scal_rv, uncertainty-1#distributionFromDensity((x) = {1 / (ulimit_factor_faildep - llimit_factor_faildep) if x > llimit_factor_faildep and x <= ulimit_factor_faildep; otherwise 0}))
  uncertainty-1#uncertainParameterWithDistribution(GKs_scal_rv, uncertainty-1#distributionFromDensity((x) = {1 / (nonfail_ulimit_factor - nonfail_llimit_factor) if x > nonfail_llimit_factor and x <= nonfail_ulimit_factor; otherwise 0}))
  uncertainty-1#uncertainParameterWithDistribution(GK1_scal_rv, uncertainty-1#distributionFromDensity((x) = {1 / (nonfail_ulimit_factor - nonfail_llimit_factor) if x > nonfail_llimit_factor and x <= nonfail_ulimit_factor; otherwise 0}))
  uncertainty-1#uncertainParameterWithDistribution(PCa_scal_rv, uncertainty-1#distributionFromDensity((x) = {1 / (ulimit_factor_faildep - llimit_factor_faildep) if x > llimit_factor_faildep and x <= ulimit_factor_faildep; otherwise 0}))
  uncertainty-1#uncertainParameterWithDistribution(Jup_scal_rv, uncertainty-1#distributionFromDensity((x) = {1 / (ulimit_factor_faildep - llimit_factor_faildep) if x > llimit_factor_faildep and x <= ulimit_factor_faildep; otherwise 0}))
  uncertainty-1#uncertainParameterWithDistribution(Gncx_b_scal_rv, uncertainty-1#distributionFromDensity((x) = {1 / (ulimit_factor_faildep - llimit_factor_faildep) if x > llimit_factor_faildep and x <= ulimit_factor_faildep; otherwise 0}))
  uncertainty-1#uncertainParameterWithDistribution(Gto_scal_rv, uncertainty-1#distributionFromDensity((x) = {1 / (ulimit_factor_faildep - llimit_factor_faildep) if x > llimit_factor_faildep and x <= ulimit_factor_faildep; otherwise 0}))
Component extracellular
  values: nao = 140 millimolar, cao = 1.8 millimolar, ko = 5.4 millimolar
Component physical_constants
  values: R = 8314 joule per kilomole kelvin, T = 310 kelvin, F = 96485 coulomb per mole, zna = 1, zca = 2, zk = 1
Component cell_geometry
  values: L = 0.01 centimeter, rad = 0.0011 centimeter
  vcell = 1000 * 3.14 * rad * rad * L
  Ageo = 2 * 3.14 * rad * rad + 2 * 3.14 * rad * L
  Acap = 2 * Ageo
  vmyo = 0.68 * vcell
  vnsr = 0.0552 * vcell
  vjsr = 0.0048 * vcell
  vss = 0.02 * vcell
Component membrane
  values: v = -87 millivolt, amp = -80 microA per microF, duration = 0.5 millisecond, stimStart = 50 millisecond
  Istim = {amp if time > stimStart and time <= stimStart + duration; otherwise 0}
  vffrt = v * F * F / (R * T)
  vfrt = v * F / (R * T)
  d(v)/dtime = -(INa + INaL + Ito + ICaL + ICaNa + ICaK + IKr + IKs + IK1 + INaCa_i + INaCa_ss + INaK + INab + IKb + IpCa + ICab + Istim)
Component CaMK
  values: KmCaMK = 0.15 millimolar, aCaMK = 0.05 per millimolar per millisecond, bCaMK = 0.00068 per millisecond, CaMKo = 0.05, KmCaM = 0.0015 millimolar, CaMKt = 0 millimolar
  CaMKb = CaMKo * (1 - CaMKt) / (1 + KmCaM / cass)
  CaMKa = CaMKb + CaMKt
  d(CaMKt)/dtime = aCaMK * CaMKb * (CaMKb + CaMKt) - bCaMK * CaMKt
Component intracellular_ions
  values: cmdnmax_b = 0.05 millimolar, kmcmdn = 0.00238 millimolar, trpnmax = 0.07 millimolar, kmtrpn = 0.0005 millimolar, BSRmax = 0.047 millimolar, KmBSR = 0.00087 millimolar, BSLmax = 1.124 millimolar, KmBSL = 0.0087 millimolar, csqnmax = 10 millimolar, kmcsqn = 0.8 millimolar, nai = 7 millimolar, nass = 7 millimolar, ki = 145 millimolar, kss = 145 millimolar, cass = 0.0001 millimolar, cansr = 1.2 millimolar, cajsr = 1.2 millimolar, cai = 0.0001 millimolar, cm = 1 microF per centimeter squared
  cmdnmax = {cmdnmax_b * 1.3 if celltype = 1; otherwise cmdnmax_b}
  d(nai)/dtime = (-(INa + INaL + 3 * INaCa_i + 3 * INaK + INab)) * Acap * cm / (F * vmyo) + JdiffNa * vss / vmyo
  d(nass)/dtime = (-(ICaNa + 3 * INaCa_ss)) * cm * Acap / (F * vss) - JdiffNa
  d(ki)/dtime = (-(Ito + IKr + IKs + IK1 + IKb + Istim - 2 * INaK)) * cm * Acap / (F * vmyo) + JdiffK * vss / vmyo
  d(kss)/dtime = (-ICaK) * cm * Acap / (F * vss) - JdiffK
  Bcai = 1 / (1 + cmdnmax * kmcmdn / (kmcmdn + cai)^2 + trpnmax * kmtrpn / (kmtrpn + cai)^2)
  d(cai)/dtime = Bcai * ((-(IpCa + ICab - 2 * INaCa_i)) * cm * Acap / (2 * F * vmyo) - Jup * vnsr / vmyo + Jdiff * vss / vmyo)
  Bcass = 1 / (1 + BSRmax * KmBSR / (KmBSR + cass)^2 + BSLmax * KmBSL / (KmBSL + cass)^2)
  d(cass)/dtime = Bcass * ((-(ICaL - 2 * INaCa_ss)) * cm * Acap / (2 * F * vss) + Jrel * vjsr / vss - Jdiff)
  d(cansr)/dtime = Jup - Jtr * vjsr / vnsr
  Bcajsr = 1 / (1 + csqnmax * kmcsqn / (kmcsqn + cajsr)^2)
  d(cajsr)/dtime = Bcajsr * (Jtr - Jrel)
Component reversal_potentials
  values: PKNa = 0.01833
  ENa = R * T / F * ln(nao / nai)
  EK = R * T / F * ln(ko / ki)
  EKs = R * T / F * ln((ko + PKNa * nao) / (ki + PKNa * nai))
Component INa
  values: mssV1 = 39.57 millivolt, mssV2 = 9.871 millivolt, mtV1 = 11.64 millivolt, mtV2 = 34.77 millivolt, mtD1 = 6.765, mtD2 = 8.552, mtV3 = 77.42 millivolt, mtV4 = 5.955 millivolt, m = 0, hssV1 = 82.9 millivolt, hssV2 = 6.086 millivolt, Ahf = 0.99, hf = 1, hs = 1, GNa = 75 milliS per microF, j = 1, hsp = 1, jp = 1
  mss = 1 / (1 + exp((-(v + mssV1)) / mssV2))
  tm = 1 / (mtD1 * exp((v + mtV1) / mtV2) + mtD2 * exp((-(v + mtV3)) / mtV4))
  d(m)/dtime = (mss - m) / tm
  hss = 1 / (1 + exp((v + hssV1) / hssV2))
  thf = 1 / (1.432e-05 * exp((-(v + 1.196)) / 6.285) + 6.149 * exp((v + 0.5096) / 20.27))
  ths = 1 / (0.009794 * exp((-(v + 17.95)) / 28.05) + 0.3343 * exp((v + 5.73) / 56.66))
  Ahs = 1 - Ahf
  d(hf)/dtime = (hss - hf) / thf
  d(hs)/dtime = (hss - hs) / ths
  h = Ahf * hf + Ahs * hs
  jss = hss
  tj = 2.038 + 1 / (0.02136 * exp((-(v + 100.6)) / 8.281) + 0.3052 * exp((v + 0.9941) / 38.45))
  d(j)/dtime = (jss - j) / tj
  hssp = 1 / (1 + exp((v + 89.1) / 6.086))
  thsp = 3 * ths
  d(hsp)/dtime = (hssp - hsp) / thsp
  hp = Ahf * hf + Ahs * hsp
  tjp = 1.46 * tj
  d(jp)/dtime = (jss - jp) / tjp
  fINap = 1 / (1 + KmCaMK / CaMKa)
  INa = GNa * (v - ENa) * m^3 * ((1 - fINap) * h * j + fINap * hp * jp)
Component INaL
  values: mL = 0, thL = 200 millisecond, hL = 1, hLp = 1, GNaL_b = 0.0075 milliS per microF
  mLss = 1 / (1 + exp((-(v + 42.85)) / 5.264))
  tmL = tm
  d(mL)/dtime = (mLss - mL) / tmL
  hLss = 1 / (1 + exp((v + 87.61) / 7.488))
  d(hL)/dtime = (hLss - hL) / thL
  hLssp = 1 / (1 + exp((v + 93.81) / 7.488))
  thLp = 3 * thL
  d(hLp)/dtime = (hLssp - hLp) / thLp
  GNaL = {GNaL_b * 0.6 if celltype = 1; otherwise GNaL_b}
  fINaLp = 1 / (1 + KmCaMK / CaMKa)
  INaL = GNaL * (v - ENa) * mL * ((1 - fINaLp) * hL + fINaLp * hLp)
Component Ito
  values: Gto_b = 0.02 milliS per microF, a = 0, iF = 1, iS = 1, ap = 0, iFp = 1, iSp = 1
  ass = 1 / (1 + exp((-(v - 14.34)) / 14.82))
  ta = 1.0515 / (1 / (1.2089 * (1 + exp((-(v - 18.4099)) / 29.3814))) + 3.5 / (1 + exp((v + 100) / 29.3814)))
  d(a)/dtime = (ass - a) / ta
  iss = 1 / (1 + exp((v + 43.94) / 5.711))
  delta_epi = {1 - 0.95 / (1 + exp((v + 70) / 5)) if celltype = 1; otherwise 1}
  tiF_b = 4.562 + 1 / (0.3933 * exp((-(v + 100)) / 100) + 0.08004 * exp((v + 50) / 16.59))
  tiS_b = 23.62 + 1 / (0.001416 * exp((-(v + 96.52)) / 59.05) + 1.78e-08 * exp((v + 114.1) / 8.079))
  tiF = tiF_b * delta_epi
  tiS = tiS_b * delta_epi
  AiF = 1 / (1 + exp((v - 213.6) / 151.2))
  AiS = 1 - AiF
  d(iF)/dtime = (iss - iF) / tiF
  d(iS)/dtime = (iss - iS) / tiS
  i = AiF * iF + AiS * iS
  assp = 1 / (1 + exp((-(v - 24.34)) / 14.82))
  d(ap)/dtime = (assp - ap) / ta
  dti_develop = 1.354 + 0.0001 / (exp((v - 167.4) / 15.89) + exp((-(v - 12.23)) / 0.2154))
  dti_recover = 1 - 0.5 / (1 + exp((v + 70) / 20))
  tiFp = dti_develop * dti_recover * tiF
  tiSp = dti_develop * dti_recover * tiS
  d(iFp)/dtime = (iss - iFp) / tiFp
  d(iSp)/dtime = (iss - iSp) / tiSp
  ip = AiF * iFp + AiS * iSp
  Gto = Gto_scal_rv * {Gto_b * 4 if celltype = 1; Gto_b * 4 if celltype = 2; otherwise Gto_b}
  fItop = 1 / (1 + KmCaMK / CaMKa)
  Ito = Gto * (v - EK) * ((1 - fItop) * a * i + fItop * ap * ip)
Component ICaL
  values: Kmn = 0.002 millimolar, k2n = 1000 per millisecond, PCa_b = 0.0001, d = 0, ff = 1, fs = 1, fcaf = 1, fcas = 1, jca = 1, ffp = 1, fcafp = 1, nca = 0
  dss = 1 / (1 + exp((-(v + 3.94)) / 4.23))
  td = 0.6 + 1 / (exp((-0.05) * (v + 6)) + exp(0.09 * (v + 14)))
  d(d)/dtime = (dss - d) / td
  fss = 1 / (1 + exp((v + 19.58) / 3.696))
  tff = 7 + 1 / (0.0045 * exp((-(v + 20)) / 10) + 0.0045 * exp((v + 20) / 10))
  tfs = 1000 + 1 / (3.5e-05 * exp((-(v + 5)) / 4) + 3.5e-05 * exp((v + 5) / 6))
  Aff = 0.6
  Afs = 1 - Aff
  d(ff)/dtime = (fss - ff) / tff
  d(fs)/dtime = (fss - fs) / tfs
  f = Aff * ff + Afs * fs
  fcass = fss
  tfcaf = 7 + 1 / (0.04 * exp((-(v - 4)) / 7) + 0.04 * exp((v - 4) / 7))
  tfcas = 100 + 1 / (0.00012 * exp((-v) / 3) + 0.00012 * exp(v / 7))
  Afcaf = 0.3 + 0.6 / (1 + exp((v - 10) / 10))
  Afcas = 1 - Afcaf
  d(fcaf)/dtime = (fcass - fcaf) / tfcaf
  d(fcas)/dtime = (fcass - fcas) / tfcas
  fca = Afcaf * fcaf + Afcas * fcas
  tjca = 75
  d(jca)/dtime = (fcass - jca) / tjca
  tffp = 2.5 * tff
  d(ffp)/dtime = (fss - ffp) / tffp
  fp = Aff * ffp + Afs * fs
  tfcafp = 2.5 * tfcaf
  d(fcafp)/dtime = (fcass - fcafp) / tfcafp
  fcap = Afcaf * fcafp + Afcas * fcas
  km2n = jca * 1
  anca = 1 / (k2n / km2n + (1 + Kmn / cass)^4)
  d(nca)/dtime = anca * k2n - nca * km2n
  PhiCaL = 4 * vffrt * (cass * exp(2 * vfrt) - 0.341 * cao) / (exp(2 * vfrt) - 1)
  PhiCaNa = 1 * vffrt * (0.75 * nass * exp(1 * vfrt) - 0.75 * nao) / (exp(1 * vfrt) - 1)
  PhiCaK = 1 * vffrt * (0.75 * kss * exp(1 * vfrt) - 0.75 * ko) / (exp(1 * vfrt) - 1)
  PCa = PCa_scal_rv * {PCa_b * 1.2 if celltype = 1; PCa_b * 2.5 if celltype = 2; otherwise PCa_b}
  PCap = 1.1 * PCa
  PCaNa = 0.00125 * PCa
  PCaK = 0.0003574 * PCa
  PCaNap = 0.00125 * PCap
  PCaKp = 0.0003574 * PCap
  fICaLp = 1 / (1 + KmCaMK / CaMKa)
  ICaL = (1 - fICaLp) * PCa * PhiCaL * d * (f * (1 - nca) + jca * fca * nca) + fICaLp * PCap * PhiCaL * d * (fp * (1 - nca) + jca * fcap * nca)
  ICaNa = (1 - fICaLp) * PCaNa * PhiCaNa * d * (f * (1 - nca) + jca * fca * nca) + fICaLp * PCaNap * PhiCaNa * d * (fp * (1 - nca) + jca * fcap * nca)
  ICaK = (1 - fICaLp) * PCaK * PhiCaK * d * (f * (1 - nca) + jca * fca * nca) + fICaLp * PCaKp * PhiCaK * d * (fp * (1 - nca) + jca * fcap * nca)
Component IKr
  values: GKr_b = 0.046 milliS per microF, xrf = 0, xrs = 0
  xrss = 1 / (1 + exp((-(v + 8.337)) / 6.789))
  txrf = 12.98 + 1 / (0.3652 * exp((v - 31.66) / 3.869) + 4.123e-05 * exp((-(v - 47.78)) / 20.38))
  txrs = 1.865 + 1 / (0.06629 * exp((v - 34.7) / 7.355) + 1.128e-05 * exp((-(v - 29.74)) / 25.94))
  Axrf = 1 / (1 + exp((v + 54.81) / 38.21))
  Axrs = 1 - Axrf
  d(xrf)/dtime = (xrss - xrf) / txrf
  d(xrs)/dtime = (xrss - xrs) / txrs
  xr = Axrf * xrf + Axrs * xrs
  rkr = 1 / (1 + exp((v + 55) / 75)) * 1 / (1 + exp((v - 10) / 30))
  GKr = GKr_scal_rv * {GKr_b * 1.3 if celltype = 1; GKr_b * 0.8 if celltype = 2; otherwise GKr_b}
  IKr = GKr * sqrt(ko / 5.4) * xr * rkr * (v - EK)
Component IKs
  values: GKs_b = 0.0034 milliS per microF, xs1 = 0, xs2 = 0
  xs1ss = 1 / (1 + exp((-(v + 11.6)) / 8.932))
  txs1 = 817.3 + 1 / (0.0002326 * exp((v + 48.28) / 17.8) + 0.001292 * exp((-(v + 210)) / 230))
  d(xs1)/dtime = (xs1ss - xs1) / txs1
  xs2ss = xs1ss
  txs2 = 1 / (0.01 * exp((v - 50) / 20) + 0.0193 * exp((-(v + 66.54)) / 31))
  d(xs2)/dtime = (xs2ss - xs2) / txs2
  KsCa = 1 + 0.6 / (1 + (3.8e-05 / cai)^1.4)
  GKs = GKs_scal_rv * {GKs_b * 1.4 if celltype = 1; otherwise GKs_b}
  IKs = GKs * KsCa * xs1 * xs2 * (v - EKs)
Component IK1
  values: GK1_b = 0.1908 milliS per microF, xk1 = 1
  xk1ss = 1 / (1 + exp((-(v + 2.5538 * ko + 144.59)) / (1.5692 * ko + 3.8115)))
  txk1 = 122.2 / (exp((-(v + 127.2)) / 20.36) + exp((v + 236.8) / 69.33))
  d(xk1)/dtime = (xk1ss - xk1) / txk1
  rk1 = 1 / (1 + exp((v + 105.8 - 2.6 * ko) / 9.493))
  GK1 = GK1_scal_rv * {GK1_b * 1.2 if celltype = 1; GK1_b * 1.3 if celltype = 2; otherwise GK1_b}
  IK1 = GK1 * sqrt(ko) * rk1 * xk1 * (v - EK)
Component INaCa_i
  values: kna1 = 15 per millisecond, kna2 = 5 per millisecond, kna3 = 88.12 per millisecond, kasymm = 12.5, wna = 60000, wca = 60000, wnaca = 5000, kcaon = 1.5e+06 per millisecond, kcaoff = 5000 per millisecond, qna = 0.5224, qca = 0.167, KmCaAct = 0.00015 millimolar
  Gncx_b = Gncx_b_scal_rv * 0.0008
  hca = exp(qca * v * F / (R * T))
  hna = exp(qna * v * F / (R * T))
  h1_i = 1 + nai / kna3 * (1 + hna)
  h2_i = nai * hna / (kna3 * h1_i)
  h3_i = 1 / h1_i
  h4_i = 1 + nai / kna1 * (1 + nai / kna2)
  h5_i = nai * nai / (h4_i * kna1 * kna2)
  h6_i = 1 / h4_i
  h7_i = 1 + nao / kna3 * (1 + 1 / hna)
  h8_i = nao / (kna3 * hna * h7_i)
  h9_i = 1 / h7_i
  h10_i = kasymm + 1 + nao / kna1 * (1 + nao / kna2)
  h11_i = nao * nao / (h10_i * kna1 * kna2)
  h12_i = 1 / h10_i
  k1_i = h12_i * cao * kcaon
  k2_i = kcaoff
  k3p_i = h9_i * wca
  k3pp_i = h8_i * wnaca
  k3_i = k3p_i + k3pp_i
  k4p_i = h3_i * wca / hca
  k4pp_i = h2_i * wnaca
  k4_i = k4p_i + k4pp_i
  k5_i = kcaoff
  k6_i = h6_i * cai * kcaon
  k7_i = h5_i * h2_i * wna
  k8_i = h8_i * h11_i * wna
  x1_i = k2_i * k4_i * (k7_i + k6_i) + k5_i * k7_i * (k2_i + k3_i)
  x2_i = k1_i * k7_i * (k4_i + k5_i) + k4_i * k6_i * (k1_i + k8_i)
  x3_i = k1_i * k3_i * (k7_i + k6_i) + k8_i * k6_i * (k2_i + k3_i)
  x4_i = k2_i * k8_i * (k4_i + k5_i) + k3_i * k5_i * (k1_i + k8_i)
  E1_i = x1_i / (x1_i + x2_i + x3_i + x4_i)
  E2_i = x2_i / (x1_i + x2_i + x3_i + x4_i)
  E3_i = x3_i / (x1_i + x2_i + x3_i + x4_i)
  E4_i = x4_i / (x1_i + x2_i + x3_i + x4_i)
  allo_i = 1 / (1 + (KmCaAct / cai)^2)
  JncxNa_i = 3 * (E4_i * k7_i - E1_i * k8_i) + E3_i * k4pp_i - E2_i * k3pp_i
  JncxCa_i = E2_i * k2_i - E1_i * k1_i
  Gncx = {Gncx_b * 1.1 if celltype = 1; Gncx_b * 1.4 if celltype = 2; otherwise Gncx_b}
  INaCa_i = 0.8 * Gncx * allo_i * (zna * JncxNa_i + zca * JncxCa_i)
  h1_ss = 1 + nass / kna3 * (1 + hna)
  h2_ss = nass * hna / (kna3 * h1_ss)
  h3_ss = 1 / h1_ss
  h4_ss = 1 + nass / kna1 * (1 + nass / kna2)
  h5_ss = nass * nass / (h4_ss * kna1 * kna2)
  h6_ss = 1 / h4_ss
  h7_ss = 1 + nao / kna3 * (1 + 1 / hna)
  h8_ss = nao / (kna3 * hna * h7_ss)
  h9_ss = 1 / h7_ss
  h10_ss = kasymm + 1 + nao / kna1 * (1 + nao / kna2)
  h11_ss = nao * nao / (h10_ss * kna1 * kna2)
  h12_ss = 1 / h10_ss
  k1_ss = h12_ss * cao * kcaon
  k2_ss = kcaoff
  k3p_ss = h9_ss * wca
  k3pp_ss = h8_ss * wnaca
  k3_ss = k3p_ss + k3pp_ss
  k4p_ss = h3_ss * wca / hca
  k4pp_ss = h2_ss * wnaca
  k4_ss = k4p_ss + k4pp_ss
  k5_ss = kcaoff
  k6_ss = h6_ss * cass * kcaon
  k7_ss = h5_ss * h2_ss * wna
  k8_ss = h8_ss * h11_ss * wna
  x1_ss = k2_ss * k4_ss * (k7_ss + k6_ss) + k5_ss * k7_ss * (k2_ss + k3_ss)
  x2_ss = k1_ss * k7_ss * (k4_ss + k5_ss) + k4_ss * k6_ss * (k1_ss + k8_ss)
  x3_ss = k1_ss * k3_ss * (k7_ss + k6_ss) + k8_ss * k6_ss * (k2_ss + k3_ss)
  x4_ss = k2_ss * k8_ss * (k4_ss + k5_ss) + k3_ss * k5_ss * (k1_ss + k8_ss)
  E1_ss = x1_ss / (x1_ss + x2_ss + x3_ss + x4_ss)
  E2_ss = x2_ss / (x1_ss + x2_ss + x3_ss + x4_ss)
  E3_ss = x3_ss / (x1_ss + x2_ss + x3_ss + x4_ss)
  E4_ss = x4_ss / (x1_ss + x2_ss + x3_ss + x4_ss)
  allo_ss = 1 / (1 + (KmCaAct / cass)^2)
  JncxNa_ss = 3 * (E4_ss * k7_ss - E1_ss * k8_ss) + E3_ss * k4pp_ss - E2_ss * k3pp_ss
  JncxCa_ss = E2_ss * k2_ss - E1_ss * k1_ss
  INaCa_ss = 0.2 * Gncx * allo_ss * (zna * JncxNa_ss + zca * JncxCa_ss)
Component INaK
  values: k1p = 949.5 per millisecond, k1m = 182.4 per millisecond, k2p = 687.2 per millisecond, k2m = 39.4 per millisecond, k3p = 1899 per millisecond, k3m = 79300 per millisecond, k4p = 639 per millisecond, k4m = 40 per millisecond, Knai0 = 9.073 millimolar, Knao0 = 27.78 millimolar, delta = -0.155 millivolt, Kki = 0.5 per millisecond, Kko = 0.3582 per millisecond, MgADP = 0.05 millimolar, MgATP = 9.8 millimolar, Kmgatp = 1.698e-07 millimolar, H = 1e-07 millimolar, eP = 4.2, Khp = 1.698e-07 millimolar, Knap = 224 millimolar, Kxkur = 292 millimolar, Pnak_b = 30 milliS per microF
  Knai = Knai0 * exp(delta * v * F / (3 * R * T))
  Knao = Knao0 * exp((1 - delta) * v * F / (3 * R * T))
  P = eP / (1 + H / Khp + nai / Knap + ki / Kxkur)
  a1 = k1p * (nai / Knai)^3 / ((1 + nai / Knai)^3 + (1 + ki / Kki)^2 - 1)
  b1 = k1m * MgADP
  a2 = k2p
  b2 = k2m * (nao / Knao)^3 / ((1 + nao / Knao)^3 + (1 + ko / Kko)^2 - 1)
  a3 = k3p * (ko / Kko)^2 / ((1 + nao / Knao)^3 + (1 + ko / Kko)^2 - 1)
  b3 = k3m * P * H / (1 + MgATP / Kmgatp)
  a4 = k4p * MgATP / Kmgatp / (1 + MgATP / Kmgatp)
  b4 = k4m * (ki / Kki)^2 / ((1 + nai / Knai)^3 + (1 + ki / Kki)^2 - 1)
  x1 = a4 * a1 * a2 + b2 * b4 * b3 + a2 * b4 * b3 + b3 * a1 * a2
  x2 = b2 * b1 * b4 + a1 * a2 * a3 + a3 * b1 * b4 + a2 * a3 * b4
  x3 = a2 * a3 * a4 + b3 * b2 * b1 + b2 * b1 * a4 + a3 * a4 * b1
  x4 = b4 * b3 * b2 + a3 * a4 * a1 + b2 * a4 * a1 + b3 * b2 * a1
  E1 = x1 / (x1 + x2 + x3 + x4)
  E2 = x2 / (x1 + x2 + x3 + x4)
  E3 = x3 / (x1 + x2 + x3 + x4)
  E4 = x4 / (x1 + x2 + x3 + x4)
  JnakNa = 3 * (E1 * a3 - E2 * b3)
  JnakK = 2 * (E4 * b1 - E3 * a1)
  Pnak = {Pnak_b * 0.9 if celltype = 1; Pnak_b * 0.7 if celltype = 2; otherwise Pnak_b}
  INaK = Pnak * (zna * JnakNa + zk * JnakK)
Component IKb
  values: GKb_b = 0.003 milliS per microF
  xkb = 1 / (1 + exp((-(v - 14.48)) / 18.34))
  GKb = {GKb_b * 0.6 if celltype = 1; otherwise GKb_b}
  IKb = GKb * xkb * (v - EK)
Component INab
  values: PNab = 3.75e-10 milliS per microF
  INab = PNab * vffrt * (nai * exp(vfrt) - nao) / (exp(vfrt) - 1)
Component ICab
  values: PCab = 2.5e-08 milliS per microF
  ICab = PCab * 4 * vffrt * (cai * exp(2 * vfrt) - 0.341 * cao) / (exp(2 * vfrt) - 1)
Component IpCa
  values: GpCa = 0.0005 milliS per microF, KmCap = 0.0005 millimolar
  IpCa = GpCa * cai / (KmCap + cai)
Component diff
  JdiffNa = (nass - nai) / 2
  JdiffK = (kss - ki) / 2
  Jdiff = (cass - cai) / 0.2
Component ryr
  values: bt = 4.75 millisecond, Jrelnp = 0, Jrelp = 0
  a_rel = 0.5 * bt
  Jrel_inf_temp = a_rel * (-ICaL) / (1 + 1 * (1.5 / cajsr)^8)
  Jrel_inf = {Jrel_inf_temp * 1.7 if celltype = 2; otherwise Jrel_inf_temp}
  tau_rel_temp = bt / (1 + 0.0123 / cajsr)
  tau_rel = {0.001 if tau_rel_temp < 0.001; otherwise tau_rel_temp}
  d(Jrelnp)/dtime = (Jrel_inf - Jrelnp) / tau_rel
  btp = 1.25 * bt
  a_relp = 0.5 * btp
  Jrel_temp = a_relp * (-ICaL) / (1 + (1.5 / cajsr)^8)
  Jrel_infp = {Jrel_temp * 1.7 if celltype = 2; otherwise Jrel_temp}
  tau_relp_temp = btp / (1 + 0.0123 / cajsr)
  tau_relp = {0.001 if tau_relp_temp < 0.001; otherwise tau_relp_temp}
  d(Jrelp)/dtime = (Jrel_infp - Jrelp) / tau_relp
  fJrelp = 1 / (1 + KmCaMK / CaMKa)
  Jrel = (1 - fJrelp) * Jrelnp + fJrelp * Jrelp
Component SERCA
  upScale = {1.3 if celltype = 1; otherwise 1}
  Jupnp = upScale * 0.004375 * cai / (cai + 0.00092)
  Jupp = upScale * 2.75 * 0.004375 * cai / (cai + 0.00092 - 0.00017)
  fJupp = 1 / (1 + KmCaMK / CaMKa)
  Jleak = 0.0039375 * cansr / 15
  Jup = Jup_scal_rv * ((1 - fJupp) * Jupnp + fJupp * Jupp - Jleak)
Component trans_flux
  Jtr = (cansr - cajsr) / 100

This is Walmsey_Rodriguez_2013 (CellML model, repository biosimulations/biosimulations-physiome).

Publication: PMID 23437117